Relations of Homo sapiens SLC6A3 in PhosphoSitePlus, through Pathway Commons

SLC6A3 has its phosphorylation controlled by PRKCA [PMID 15024426, 16908408, 23161550, 28571709].